Lipopolysaccharide Biosynthesis,  Recycling in Escherichia coli O83:H1 str. NRG 857C
Subsystem of iNRG857_1313, a genome-scale metabolic model of Escherichia coli O83:H1 str. NRG 857C. It holds 8 reactions and 4 genes.

- R1 glucosyl inner core oligosaccharide lipid A with laurate + UDPglucose -> R1 glucosyl glucosyl inner core oligosaccharide lipid A with laurate + H+ + UDP in the cytosol. Glucosyltransferase I LPS R1 core synthesis, encoded by NRG857_18020.
- ATP + Heptosyl-phospho-heptosyl-heptosyl-kdo2-lipidA -> ADP + H+ + R1 inner core oligosaccharide lipid A E coli in the cytosol. LPS heptose kinase II  LPS core synthesis, encoded by NRG857_18030.
- R1 glucosyl inner core oligosaccharide lipid A + UDPglucose -> R1 glucosyl glucosyl inner core oligosaccharide lipid A + H+ + UDP in the cytosol. Glucosyltransferase I LPS R1 core synthesis, encoded by NRG857_18020.
- R1 glucosyl glucosyl glucosyl inner core oligosaccharide lipid A with laurate + UDPgalactose -> R1 galactosyl glucosyl glucosyl glucosyl inner core oligosaccharide lipid A with laurate + H+ + UDP in the cytosol. Galactosyltransferase I  LPS R1 core synthesis, encoded by NRG857_18035.
- R1 galactosyl glucosyl glucosyl glucosyl inner core oligosaccharide lipid A with laurate + UDPgalactose -> Core oligosaccharide lipid A with laurate + H+ + UDP in the cytosol. Galactosyltransferase II  LPS R1 core synthesis, encoded by NRG857_18025.
- ATP + Heptosyl phospho heptosyl heptosyl kdo2 lipidA with laurate -> ADP + H+ + R1 inner core oligosaccharide lipid A E coli with laurate in the cytosol. LPS heptose kinase II  LPS core synthesis, encoded by NRG857_18030.
- R1 glucosyl glucosyl glucosyl inner core oligosaccharide lipid A + UDPgalactose -> R1 galactosyl glucosyl glucosyl glucosyl inner core oligosaccharide lipid A + H+ + UDP in the cytosol. Galactosyltransferase I  LPS R1 core synthesis, encoded by NRG857_18035.
- R1 galactosyl glucosyl glucosyl glucosyl inner core oligosaccharide lipid A + UDPgalactose -> Core oligosaccharide lipid A + H+ + UDP in the cytosol. Galactosyltransferase II  LPS R1 core synthesis, encoded by NRG857_18025.